EC 3.6.3.18: oligosaccharide-transporting ATPase (BRENDA)
Reaction: ATP + H2O + oligosaccharide/out = ADP + phosphate + oligosaccharide/in
Class: Hydrolases > Acting on acid anhydrides > Acting on acid anhydrides to catalyse transmembrane movement of substances
Synonyms: ABC ATPase domain of HlyB transporter, ABC-type (ATP-binding cassette-type) ATPase, ATP-binding cassette ATPase domain of the haemolysin B transporter, HlyB NBD